Use of Metabolomic Profiling in the Study of Arachidonic Acid Metabolism in Cardiovascular Disease
Use of Metabolomic Profiling in the Study of Arachidonic Acid Metabolism in Cardiovascular Disease. Ning Li, et al. Congest Heart Fail. ;17(1):42-46. PMC3583533, F1

Arachidonic acid is metabolized through three enzymatic pathways. The cyclooxygenase (COX) pathway produces prostanoids. The lipoxygenase (LOX) pathway yields monohydroxy compounds and leukotrienes, while the cytochrome P450 (CYP) epoxygenase pathway generates hydroxy and epoxyeicosanoids.

Possible Homo sapiens genes, matched automatically to the figure's text: HPGDS, LTB, COX7A1, COX7B, COX6B1, COX6A2, LTA, CYP2C18, COX6A1, COX7A2, COX4I1, COX5B, COX8C, COX6B2, ALOX5, COX17, COX4I2, COX5A, COX7B2, COX11, COX15, COX10, COX8A
